Hierarchy: Enzymes (part 29 of 31)
KEGG BRITE hierarchy ko01000

[5. Isomerases]
      K13996 EPS1; protein disulfide-isomerase [EC:5.3.4.1]
      K22519 PTAC5; protein disulfide-isomerase [EC:5.3.4.1]
      K22520 LQY1; protein disulfide-isomerase [EC:5.3.4.1]
      K22521 SCO2; protein disulfide-isomerase [EC:5.3.4.1]
      K24335 CRELD; protein disulfide-isomerase [EC:5.3.4.1]
  5.3.99 Other intramolecular oxidoreductases
    5.3.99.2 prostaglandin-D synthase
      K01830 PTGDS; prostaglandin-H2 D-isomerase [EC:5.3.99.2]
      K04097 HPGDS; prostaglandin-H2 D-isomerase / glutathione transferase [EC:5.3.99.2 2.5.1.18]
    5.3.99.3 prostaglandin-E synthase
      K05309 PTGES2; microsomal prostaglandin-E synthase 2 [EC:5.3.99.3]
      K15729 PTGES; microsomal prostaglandin-E synthase 1 [EC:5.3.99.3]
      K15730 PTGES3; cytosolic prostaglandin-E synthase [EC:5.3.99.3]
    5.3.99.4 prostaglandin-I synthase
      K01831 PTGIS, CYP8A; prostacyclin synthase [EC:5.3.99.4]
    5.3.99.5 thromboxane-A synthase
      K01832 TBXAS1, CYP5A; thromboxane-A synthase [EC:5.3.99.5]
    5.3.99.6 allene-oxide cyclase
      K10525 AOC; allene oxide cyclase [EC:5.3.99.6]
    5.3.99.7 styrene-oxide isomerase
      K18312 styC; styrene-oxide isomerase [EC:5.3.99.7]
    5.3.99.8 capsanthin/capsorubin synthase
      K14593 CCS1; capsanthin/capsorubin synthase [EC:5.3.99.8]
    5.3.99.9 neoxanthin synthase
      K14594 NSY; neoxanthin synthase [EC:5.3.99.9]
    5.3.99.10 thiazole tautomerase
      K10810 tenI; thiazole tautomerase (transcriptional regulator TenI) [EC:5.3.99.10]
    5.3.99.11 2-keto-myo-inositol isomerase
      K06606 iolI; 2-keto-myo-inositol isomerase [EC:5.3.99.11]
    5.3.99.12 lachrymatory-factor synthase
      K25586 LFS; lachrymatory-factor synthase [EC:5.3.99.12]
    5.3.99.13 4'-phospho-dehydrooxetanocin synthase
      K27872 oxsB; 4'-phospho-dehydrooxetanocin synthase [EC:5.3.99.13]
5.4 Intramolecular transferases
  5.4.1 Transferring acyl groups
    5.4.1.1 lysolecithin acylmutase
    5.4.1.3 2-methylfumaryl-CoA isomerase
      K14470 mct; 2-methylfumaryl-CoA isomerase [EC:5.4.1.3]
    5.4.1.4 D-galactarolactone isomerase
      K18982 gli; D-galactarolactone isomerase [EC:5.4.1.4]
  5.4.2 Phosphotransferases (phosphomutases)
    5.4.2.2 phosphoglucomutase (alpha-D-glucose-1,6-bisphosphate-dependent)
      K01835 pgm; phosphoglucomutase [EC:5.4.2.2]
      K15778 pmm-pgm; phosphomannomutase / phosphoglucomutase [EC:5.4.2.8 5.4.2.2]
      K15779 PGM2; phosphoglucomutase / phosphopentomutase [EC:5.4.2.2 5.4.2.7]
    5.4.2.3 phosphoacetylglucosamine mutase
      K01836 PGM3; phosphoacetylglucosamine mutase [EC:5.4.2.3]
    5.4.2.4 bisphosphoglycerate mutase
      K01837 BPGM; bisphosphoglycerate/phosphoglycerate mutase [EC:5.4.2.4 5.4.2.11]
    5.4.2.5 phosphoglucomutase (glucose-cofactor)
    5.4.2.6 beta-phosphoglucomutase
      K01838 pgmB; beta-phosphoglucomutase [EC:5.4.2.6]
    5.4.2.7 phosphopentomutase
      K01839 deoB; phosphopentomutase [EC:5.4.2.7]
      K15779 PGM2; phosphoglucomutase / phosphopentomutase [EC:5.4.2.2 5.4.2.7]
      K22199 ppm; phosphopentomutase [EC:5.4.2.7]
    5.4.2.8 phosphomannomutase
      K01840 manB; phosphomannomutase [EC:5.4.2.8]
      K15778 pmm-pgm; phosphomannomutase / phosphoglucomutase [EC:5.4.2.8 5.4.2.2]
      K16881 K16881; mannose-1-phosphate guanylyltransferase / phosphomannomutase [EC:2.7.7.13 5.4.2.8]
      K17497 PMM; phosphomannomutase [EC:5.4.2.8]
    5.4.2.9 phosphoenolpyruvate mutase
      K01841 pepM; phosphoenolpyruvate phosphomutase [EC:5.4.2.9]
      K23999 fom1; phosphoenolpyruvate phosphomutase / 2-hydroxyethylphosphonate cytidylyltransferase [EC:5.4.2.9 2.7.7.104]
    5.4.2.10 phosphoglucosamine mutase
      K03431 glmM; phosphoglucosamine mutase [EC:5.4.2.10]
      K28126 K28126; phosphogalactosamine/phosphoglucosamine mutase [EC:5.4.2.13 5.4.2.10]
    5.4.2.11 phosphoglycerate mutase (2,3-diphosphoglycerate-dependent)
      K01834 PGAM, gpmA; 2,3-bisphosphoglycerate-dependent phosphoglycerate mutase [EC:5.4.2.11]
      K01837 BPGM; bisphosphoglycerate/phosphoglycerate mutase [EC:5.4.2.4 5.4.2.11]
      K15634 gpmB; 2,3-bisphosphoglycerate-dependent phosphoglycerate mutase [EC:5.4.2.11]
    5.4.2.12 phosphoglycerate mutase (2,3-diphosphoglycerate-independent)
      K15633 gpmI; 2,3-bisphosphoglycerate-independent phosphoglycerate mutase [EC:5.4.2.12]
      K15635 apgM; 2,3-bisphosphoglycerate-independent phosphoglycerate mutase [EC:5.4.2.12]
    5.4.2.13 phosphogalactosamine mutase
      K28126 K28126; phosphogalactosamine/phosphoglucosamine mutase [EC:5.4.2.13 5.4.2.10]
  5.4.3 Transferring amino groups
    5.4.3.2 lysine 2,3-aminomutase
      K01843 kamA; lysine 2,3-aminomutase [EC:5.4.3.2]
    5.4.3.3 lysine 5,6-aminomutase
      K01844 kamD; beta-lysine 5,6-aminomutase alpha subunit [EC:5.4.3.3]
      K18011 kamE; beta-lysine 5,6-aminomutase beta subunit [EC:5.4.3.3]
    5.4.3.5 D-ornithine 4,5-aminomutase
      K17898 oraE; D-ornithine 4,5-aminomutase subunit beta [EC:5.4.3.5]
      K17899 oraS; D-ornithine 4,5-aminomutase subunit alpha [EC:5.4.3.5]
    5.4.3.6 tyrosine 2,3-aminomutase
      K21181 sgcC4, mdpC4; MIO-dependent L-tyrosine 2,3-aminomutase [EC:5.4.3.6]
    5.4.3.7 leucine 2,3-aminomutase
    5.4.3.8 glutamate-1-semialdehyde 2,1-aminomutase
      K01845 hemL; glutamate-1-semialdehyde 2,1-aminomutase [EC:5.4.3.8]
    5.4.3.9 glutamate 2,3-aminomutase
      K19814 eam; glutamate 2,3-aminomutase [EC:5.4.3.9]
    5.4.3.10 phenylalanine aminomutase (L-beta-phenylalanine-forming)
      K20709 PAM; phenylalanine aminomutase (L-beta-phenylalanine forming) [EC:5.4.3.10]
    5.4.3.11 phenylalanine aminomutase (D-beta-phenylalanine-forming)
  5.4.4 Transferring hydroxy groups
    5.4.4.1 (hydroxyamino)benzene mutase
      K01865 hab; (hydroxyamino)benzene mutase [EC:5.4.4.1]
    5.4.4.2 isochorismate synthase
      K01851 pchA; salicylate biosynthesis isochorismate synthase [EC:5.4.4.2]
      K02361 entC; isochorismate synthase [EC:5.4.4.2]
      K02552 menF; menaquinone-specific isochorismate synthase [EC:5.4.4.2]
      K04781 mbtI, irp9, ybtS; salicylate synthetase [EC:5.4.4.2 4.2.99.21]
      K14759 PHYLLO; isochorismate synthase / 2-succinyl-5-enolpyruvyl-6-hydroxy-3-cyclohexene-1-carboxylate synthase / 2-succinyl-6-hydroxy-2,4-cyclohexadiene-1-carboxylate synthase / o-succinylbenzoate synthase [EC:5.4.4.2 2.2.1.9 4.2.99.20 4.2.1.113]
    5.4.4.3 3-(hydroxyamino)phenol mutase
      K20712 glnA; 3-(hydroxyamino)phenol mutase [EC:5.4.4.3]
    5.4.4.4 geraniol isomerase
      K20614 ldi; linalool dehydratase / geraniol isomerase [EC:4.2.1.127 5.4.4.4]
    5.4.4.5 9,12-octadecadienoate 8-hydroperoxide 8R-isomerase
      K17863 PPOA; linoleate 8R-lipoxygenase / 9,12-octadecadienoate 8-hydroperoxide 8R-isomerase [EC:1.13.11.60 5.4.4.5]
    5.4.4.6 9,12-octadecadienoate 8-hydroperoxide 8S-isomerase
      K17864 LDS; linoleate 8R-lipoxygenase / 9,12-octadecadienoate 8-hydroperoxide 8S-isomerase [EC:1.13.11.60 5.4.4.6]
    5.4.4.7 hydroperoxy icosatetraenoate isomerase
      K18684 ALOXE3; hydroperoxy icosatetraenoate dehydratase/isomerase [EC:4.2.1.152 5.4.4.7]
    5.4.4.8 linalool isomerase
      K22963 lis; linalool isomerase [EC:5.4.4.8]
    5.4.4.9 pyrogallol-phloroglucinol isomerase
      K00539 athL; pyrogallol-phloroglucinol isomerase large subunit [EC:5.4.4.9]
      K28789 bthL; pyrogallol-phloroglucinol isomerase small subunit [EC:5.4.4.9]
  5.4.99 Transferring other groups
    5.4.99.1 methylaspartate mutase
      K01846 glmS, mutS, mamA; methylaspartate mutase sigma subunit [EC:5.4.99.1]
      K19268 glmE, mutE, mamB; methylaspartate mutase epsilon subunit [EC:5.4.99.1]
    5.4.99.2 methylmalonyl-CoA mutase
      K01847 MUT; methylmalonyl-CoA mutase [EC:5.4.99.2]
      K01848 E5.4.99.2A, mcmA1; methylmalonyl-CoA mutase, N-terminal domain [EC:5.4.99.2]
      K01849 E5.4.99.2B, mcmA2; methylmalonyl-CoA mutase, C-terminal domain [EC:5.4.99.2]
    5.4.99.3 2-acetolactate mutase
    5.4.99.4 2-methyleneglutarate mutase
      K20450 mgm; 2-methyleneglutarate mutase [EC:5.4.99.4]
    5.4.99.5 chorismate mutase
      K01850 E5.4.99.5; chorismate mutase [EC:5.4.99.5]
      K04092 tyrA1; chorismate mutase [EC:5.4.99.5]
      K04093 pheA1; chorismate mutase [EC:5.4.99.5]
      K04516 AROA1, aroA; chorismate mutase [EC:5.4.99.5]
      K06208 aroH; chorismate mutase [EC:5.4.99.5]
      K06209 pheB; chorismate mutase [EC:5.4.99.5]
      K13853 aroG, aroA; 3-deoxy-7-phosphoheptulonate synthase / chorismate mutase [EC:2.5.1.54 5.4.99.5]
      K14170 pheA; chorismate mutase / prephenate dehydratase [EC:5.4.99.5 4.2.1.51]
      K14187 tyrA; chorismate mutase / prephenate dehydrogenase [EC:5.4.99.5 1.3.1.12]
    5.4.99.7 lanosterol synthase
      K01852 LSS, ERG7; lanosterol synthase [EC:5.4.99.7]
    5.4.99.8 cycloartenol synthase
      K01853 CAS1; cycloartenol synthase [EC:5.4.99.8]
    5.4.99.9 UDP-galactopyranose mutase
      K01854 glf; UDP-galactopyranose mutase [EC:5.4.99.9]
      K28214 UGM; UDP-galactopyranose mutase [EC:5.4.99.9]
    5.4.99.11 isomaltulose synthase
    5.4.99.12 tRNA pseudouridine38-40 synthase
      K06173 truA, PUS1; tRNA pseudouridine38-40 synthase [EC:5.4.99.12]
    5.4.99.13 isobutyryl-CoA mutase
      K11942 icmF; isobutyryl-CoA mutase [EC:5.4.99.13]
      K25820 icmA; isobutyryl-CoA mutase large subunit [EC:5.4.99.13]
      K25821 icmB; isobutyryl-CoA mutase small subunit [EC:5.4.99.13]
    5.4.99.14 4-carboxymethyl-4-methylbutenolide mutase
      K29042 mmlI; 4-carboxymethyl-4-methylbutenolide mutase [EC:5.4.99.14]
    5.4.99.15 (1->4)-alpha-D-glucan 1-alpha-D-glucosylmutase
      K06044 treY, glgY; (1->4)-alpha-D-glucan 1-alpha-D-glucosylmutase [EC:5.4.99.15]
    5.4.99.16 maltose alpha-D-glucosyltransferase
      K05343 treS; maltose alpha-D-glucosyltransferase / alpha-amylase [EC:5.4.99.16 3.2.1.1]
    5.4.99.17 squalene---hopene cyclase
      K06045 shc; squalene-hopene/tetraprenyl-beta-curcumene cyclase [EC:5.4.99.17 4.2.1.129]
    5.4.99.18 5-(carboxyamino)imidazole ribonucleotide mutase
      K01588 purE; 5-(carboxyamino)imidazole ribonucleotide mutase [EC:5.4.99.18]
    5.4.99.19 16S rRNA pseudouridine516 synthase
      K06183 rsuA; 16S rRNA pseudouridine516 synthase [EC:5.4.99.19]
    5.4.99.20 23S rRNA pseudouridine2457 synthase
      K06181 rluE; 23S rRNA pseudouridine2457 synthase [EC:5.4.99.20]
    5.4.99.21 23S rRNA pseudouridine2604 synthase
      K06182 rluF; 23S rRNA pseudouridine2604 synthase [EC:5.4.99.21]
    5.4.99.22 23S rRNA pseudouridine2605 synthase
      K06178 rluB; 23S rRNA pseudouridine2605 synthase [EC:5.4.99.22]
    5.4.99.23 23S rRNA pseudouridine1911/1915/1917 synthase
      K06180 rluD; 23S rRNA pseudouridine1911/1915/1917 synthase [EC:5.4.99.23]
    5.4.99.24 23S rRNA pseudouridine955/2504/2580 synthase
      K06179 rluC; 23S rRNA pseudouridine955/2504/2580 synthase [EC:5.4.99.24]
    5.4.99.25 tRNA pseudouridine55 synthase
      K03177 truB, PUS4, TRUB1; tRNA pseudouridine55 synthase [EC:5.4.99.25]
      K07583 PUS10; tRNA pseudouridine synthase 10 [EC:5.4.99.25]
    5.4.99.26 tRNA pseudouridine65 synthase
      K06175 truC; tRNA pseudouridine65 synthase [EC:5.4.99.26]
    5.4.99.27 tRNA pseudouridine13 synthase
      K06176 truD, PUS7; tRNA pseudouridine13 synthase [EC:5.4.99.27]
    5.4.99.28 tRNA pseudouridine32 synthase
      K06177 rluA; tRNA pseudouridine32 synthase / 23S rRNA pseudouridine746 synthase [EC:5.4.99.28 5.4.99.29]
      K14655 RIB2, PUS8; tRNA pseudouridine32 synthase / 2,5-diamino-6-(5-phospho-D-ribitylamino)-pyrimidin-4(3H)-one deaminase [EC:5.4.99.28]
      K15454 PUS9; tRNA pseudouridine32 synthase [EC:5.4.99.28]
    5.4.99.29 23S rRNA pseudouridine746 synthase
      K06177 rluA; tRNA pseudouridine32 synthase / 23S rRNA pseudouridine746 synthase [EC:5.4.99.28 5.4.99.29]
    5.4.99.30 UDP-arabinopyranose mutase
      K13379 RGP, UTM; reversibly glycosylated polypeptide / UDP-arabinopyranose mutase [EC:2.4.1.- 5.4.99.30]
    5.4.99.31 thalianol synthase
      K15821 THAS1; thalianol synthase [EC:5.4.99.31]
    5.4.99.32 protostadienol synthase
      K15811 PDSA, HELA; protostadienol synthase [EC:5.4.99.32]
    5.4.99.33 cucurbitadienol synthase
      K15812 CPQ; cucurbitadienol synthase [EC:5.4.99.33]
    5.4.99.34 germanicol synthase
      K15818 M1; germanicol synthase [EC:5.4.99.34]
    5.4.99.35 taraxerol synthase
      K15819 M2; taraxerol synthase [EC:5.4.99.35]
    5.4.99.36 isomultiflorenol synthase
      K15820 IMS1; isomultiflorenol synthase [EC:5.4.99.36]
    5.4.99.37 dammaradiene synthase
      K15810 DCD; dammaradiene synthase [EC:5.4.99.37]
    5.4.99.38 camelliol C synthase
      K15822 CAMS1, LUP3; camelliol C synthase [EC:5.4.99.38]
    5.4.99.39 beta-amyrin synthase
      K15813 LUP4; beta-amyrin synthase [EC:5.4.99.39]
      K15815 LUP2; lupeol synthase 2 [EC:5.4.99.39 5.4.99.40 5.4.99.41]
      K20658 PSM; alpha/beta-amyrin synthase [EC:5.4.99.40 5.4.99.39]
      K21928 TTS2; delta/alpha/beta-amyrin synthase [EC:5.4.99.55 5.4.99.40 5.4.99.39]
    5.4.99.40 alpha-amyrin synthase
      K15815 LUP2; lupeol synthase 2 [EC:5.4.99.39 5.4.99.40 5.4.99.41]
      K20658 PSM; alpha/beta-amyrin synthase [EC:5.4.99.40 5.4.99.39]
      K21928 TTS2; delta/alpha/beta-amyrin synthase [EC:5.4.99.55 5.4.99.40 5.4.99.39]
    5.4.99.41 lupeol synthase
      K15815 LUP2; lupeol synthase 2 [EC:5.4.99.39 5.4.99.40 5.4.99.41]
      K15816 LUP1; lupeol synthase 1 [EC:4.2.1.128 5.4.99.41]
      K20659 LUS; lupeol synthase [EC:5.4.99.41]
    5.4.99.42 tRNA pseudouridine31 synthase
      K15453 PUS6; tRNA pseudouridine31 synthase [EC:5.4.99.42]
    5.4.99.43 21S rRNA pseudouridine2819 synthase
      K15265 PUS5; 21S rRNA pseudouridine2819 synthase [EC:5.4.99.43]
    5.4.99.44 mitochondrial tRNA pseudouridine27/28 synthase
      K15452 PUS2; mitochondrial tRNA pseudouridine27/28 synthase [EC:5.4.99.44]
    5.4.99.45 tRNA pseudouridine38/39 synthase
      K01855 PUS3, DEG1; tRNA pseudouridine38/39 synthase [EC:5.4.99.45]
    5.4.99.46 shionone synthase
      K21940 SHS; shionone synthase [EC:5.4.99.46]
    5.4.99.47 parkeol synthase
      K19010 OSC2; parkeol synthase [EC:5.4.99.47]
    5.4.99.48 achilleol B synthase
      K19011 OSC6; achilleol B synthase [EC:5.4.99.48]
    5.4.99.49 glutinol synthase
      K21941 GLS; glutinol synthase [EC:5.4.99.49]
    5.4.99.50 friedelin synthase
      K21942 FRS; friedelin synthase [EC:5.4.99.50]
    5.4.99.51 baccharis oxide synthase
      K21943 BOS; baccharis oxide synthase [EC:5.4.99.51]
    5.4.99.52 alpha-seco-amyrin synthase
      K16204 PEN6; seco-amyrin synthase [EC:5.4.99.52 5.4.99.54]
    5.4.99.53 marneral synthase
      K16207 MRN1; marneral synthase [EC:5.4.99.53]
    5.4.99.54 beta-seco-amyrin synthase
      K16204 PEN6; seco-amyrin synthase [EC:5.4.99.52 5.4.99.54]
    5.4.99.55 delta-amyrin synthase
      K21928 TTS2; delta/alpha/beta-amyrin synthase [EC:5.4.99.55 5.4.99.40 5.4.99.39]
    5.4.99.56 tirucalladienol synthase
      K16205 PEN3; tirucalladienol synthase [EC:5.4.99.56]
    5.4.99.57 baruol synthase
      K16206 BARS1; baruol synthase [EC:5.4.99.57]
    5.4.99.58 methylornithine synthase
      K16180 pylB; methylornithine synthase [EC:5.4.99.58]
    5.4.99.59 dTDP-fucopyranose mutase
      K20678 fcf2; dTDP-fucopyranose mutase [EC:5.4.99.59]
    5.4.99.60 cobalt-precorrin-8 methylmutase
      K06042 cobH-cbiC; precorrin-8X/cobalt-precorrin-8 methylmutase [EC:5.4.99.61 5.4.99.60]
    5.4.99.61 precorrin-8X methylmutase
      K06042 cobH-cbiC; precorrin-8X/cobalt-precorrin-8 methylmutase [EC:5.4.99.61 5.4.99.60]
    5.4.99.62 D-ribose pyranase
      K06726 rbsD; D-ribose pyranase [EC:5.4.99.62]
    5.4.99.63 ethylmalonyl-CoA mutase
      K14447 ecm; ethylmalonyl-CoA mutase [EC:5.4.99.63]
    5.4.99.64 2-hydroxyisobutanoyl-CoA mutase
      K20906 hcmA; 2-hydroxyisobutanoyl-CoA mutase large subunit [EC:5.4.99.64]
      K20907 hcmB; 2-hydroxyisobutanoyl-CoA mutase small subunit [EC:5.4.99.64]
    5.4.99.65 pre-alpha-onocerin synthase
      K22964 LCC; pre-alpha-onocerin synthase [EC:5.4.99.65]
    5.4.99.66 alpha-onocerin synthase
      K22965 LCD; alpha-onocerin synthase [EC:5.4.99.66]
    5.4.99.67 4-amino-4-deoxychorismate mutase
      K23874 cmlD, papB; 4-amino-4-deoxychorismate mutase [EC:5.4.99.67]
5.5 Intramolecular lyases
  5.5.1 Intramolecular lyases (only sub-subclass identified to date)
    5.5.1.1 muconate cycloisomerase
      K01856 catB; muconate cycloisomerase [EC:5.5.1.1]
    5.5.1.2 3-carboxy-cis,cis-muconate cycloisomerase
      K01857 pcaB; 3-carboxy-cis,cis-muconate cycloisomerase [EC:5.5.1.2]
    5.5.1.3 tetrahydroxypteridine cycloisomerase
    5.5.1.4 inositol-3-phosphate synthase
      K01858 INO1, ISYNA1; myo-inositol-1-phosphate synthase [EC:5.5.1.4]
    5.5.1.5 carboxy-cis,cis-muconate cyclase
      K14334 CMLE; carboxy-cis,cis-muconate cyclase [EC:5.5.1.5]
    5.5.1.6 chalcone isomerase
      K01859 E5.5.1.6; chalcone isomerase [EC:5.5.1.6]
    5.5.1.7 chloromuconate cycloisomerase
      K01860 E5.5.1.7; chloromuconate cycloisomerase [EC:5.5.1.7]
    5.5.1.8 (+)-bornyl diphosphate synthase
      K15098 E5.5.1.8; bornyl diphosphate synthase [EC:5.5.1.8]
    5.5.1.9 cycloeucalenol cycloisomerase
      K08246 CPI1; cycloeucalenol cycloisomerase [EC:5.5.1.9]
    5.5.1.10 alpha-pinene-oxide decyclase
      K26397 E5.5.1.10; alpha-pinene-oxide decyclase [EC:5.5.1.10]
    5.5.1.11 dichloromuconate cycloisomerase
    5.5.1.12 copalyl diphosphate synthase
      K12927 AG22; abietadiene/neoabietadiene/copalyl diphosphate synthase [EC:4.2.3.18 4.2.3.132 5.5.1.12]
      K14041 TPS-LAS, LPS; levopimaradiene/copalyl diphosphate synthase [EC:4.2.3.32 5.5.1.12]
      K14042 TPS-ISO; isopimara-7,15-diene synthase /copalyl diphosphate synthase [EC:4.2.3.44 5.5.1.12]
      K18113 MDS; miltiradiene synthase / copalyl diphosphate synthase [EC:4.2.3.131 5.5.1.12]
      K19571 LPS; levopimaradiene/neoabietadiene/copalyl diphosphate synthase [EC:4.2.3.32 4.2.3.132 5.5.1.12]
      K20514 DC1; phyllocladan-16alpha-ol/copalyl diphosphate synthase [EC:4.2.3.45 5.5.1.12]
      K28987 CPS; copalyl diphosphate synthase [EC:5.5.1.12]
    5.5.1.13 ent-copalyl diphosphate synthase
      K04120 E5.5.1.13; ent-copalyl diphosphate synthase [EC:5.5.1.13]
      K20657 CPS-KS; ent-copalyl diphosphate/ent-kaurene synthase [EC:5.5.1.13 4.2.3.19]
      K27636 CPS-KS; ent-copalyl diphosphate/ent-kaurene/ent-beyerene synthase [EC:5.5.1.13 4.2.3.19 4.2.3.229]
    5.5.1.14 syn-copalyl-diphosphate synthase
      K12928 K12928, ACS; aphidicolan-16beta-ol synthase/syn-copalyl-diphosphate synthase [EC:4.2.3.42 5.5.1.14]
      K14043 CPS4; syn-copalyl-diphosphate synthase [EC:5.5.1.14]
    5.5.1.15 terpentedienyl-diphosphate synthase
      K19835 cyc1; terpentedienyl-diphosphate synthase [EC:5.5.1.15]
    5.5.1.16 halimadienyl-diphosphate synthase
      K17811 K17811; halimadienyl-diphosphate synthase [EC:5.5.1.16]
    5.5.1.17 (S)-beta-macrocarpene synthase
      K15797 TPS6_11; (S)-beta-macrocarpene synthase [EC:5.5.1.17]
    5.5.1.18 lycopene epsilon-cyclase
      K06444 lcyE, crtL2; lycopene epsilon-cyclase [EC:5.5.1.18]
    5.5.1.19 lycopene beta-cyclase
      K06443 lcyB, crtL1, crtY; lycopene beta-cyclase [EC:5.5.1.19]
      K14605 cruA; lycopene cyclase CruA [EC:5.5.1.19]
      K14606 cruP; lycopene cyclase CruP [EC:5.5.1.19]
      K17841 AL2; 15-cis-phytoene synthase / lycopene beta-cyclase [EC:2.5.1.32 5.5.1.19]
      K22502 crtY; lycopene beta-cyclase [EC:5.5.1.19]
    5.5.1.20 prosolanapyrone-III cycloisomerase
      K20550 SOL5; prosolanapyrone-II oxidase / prosolanapyrone-III cycloisomerase [EC:1.1.3.42 5.5.1.20]
    5.5.1.22 (-)-bornyl diphosphate synthase
    5.5.1.23 aklanonic acid methyl ester cyclase
      K15943 snoaL, dnrD, dauD, aknH; nogalonic acid methyl ester cyclase / aklanonic acid methyl ester cyclase [EC:5.5.1.26 5.5.1.23]
    5.5.1.24 tocopherol cyclase
      K09834 VTE1, SXD1; tocopherol cyclase [EC:5.5.1.24]
    5.5.1.25 3,6-anhydro-L-galactonate cycloisomerase
      K20549 aci; 3,6-anhydro-L-galactonate cycloisomerase [EC:5.5.1.25]
    5.5.1.26 nogalonic acid methyl ester cyclase
      K15943 snoaL, dnrD, dauD, aknH; nogalonic acid methyl ester cyclase / aklanonic acid methyl ester cyclase [EC:5.5.1.26 5.5.1.23]
    5.5.1.27 D-galactarolactone cycloisomerase
      K18983 gci; D-galactarolactone cycloisomerase [EC:5.5.1.27]
    5.5.1.28 (-)-kolavenyl diphosphate synthase
      K22948 E5.5.1.28; (-)-kolavenyl diphosphate synthase [EC:5.5.1.28]
    5.5.1.29 (+)-kolavenyl diphosphate synthase
      K22931 E5.5.1.29; (+)-kolavenyl diphosphate synthase [EC:5.5.1.29]
    5.5.1.30 labda-7,13-dienyl diphosphate synthase
      K03463 E5.5.1.30; labda-7,13-dienyl diphosphate synthase [EC:5.5.1.30]
    5.5.1.31 hapalindole H synthase
      K22971 K22971; hapalindole H/12-epi-hapalindole U/12-epi-fischerindole U/hapalindole U synthase [EC:5.5.1.31 5.5.1.32 5.5.1.33 5.5.1.36]
    5.5.1.32 12-epi-hapalindole U synthase
      K22971 K22971; hapalindole H/12-epi-hapalindole U/12-epi-fischerindole U/hapalindole U synthase [EC:5.5.1.31 5.5.1.32 5.5.1.33 5.5.1.36]
    5.5.1.33 12-epi-fischerindole U synthase
      K22971 K22971; hapalindole H/12-epi-hapalindole U/12-epi-fischerindole U/hapalindole U synthase [EC:5.5.1.31 5.5.1.32 5.5.1.33 5.5.1.36]
    5.5.1.34 (+)-cis,trans-nepetalactol synthase
      K23862 NEPS2; (+)-cis,trans-nepetalactol synthase [EC:5.5.1.34]
      K23990 NEPS1; nepetalactol dehydrogenase / (+)-cis,trans-nepetalactol synthase [EC:1.1.1.419 5.5.1.34]
    5.5.1.35 (+)-cis,cis-nepetalactol synthase
      K01861 NEPS3; (+)-cis,cis-nepetalactol synthase [EC:5.5.1.35]
    5.5.1.36 hapalindole U synthase
      K22971 K22971; hapalindole H/12-epi-hapalindole U/12-epi-fischerindole U/hapalindole U synthase [EC:5.5.1.31 5.5.1.32 5.5.1.33 5.5.1.36]
    5.5.1.37 catharanthine synthase
      K27794 CS; catharanthine synthase [EC:5.5.1.37]
    5.5.1.38 tabersonine synthase
      K27795 TS; tabersonine synthase [EC:5.5.1.38]
5.6 Isomerases altering macromolecular conformation
  5.6.1 Enzymes altering polypeptide conformation or assembly
    5.6.1.1 microtubule-severing ATPase
      K07767 KATNA1; katanin p60 ATPase-containing subunit A1 [EC:5.6.1.1]
      K13254 SPAST; spastin [EC:5.6.1.1]
    5.6.1.2 dynein ATPase
    5.6.1.3 plus-end-directed kinesin ATPase
      K10396 KIF5; kinesin family member 5 (plus-end-directed kinesin ATPase) [EC:5.6.1.3]
    5.6.1.4 minus-end-directed kinesin ATPase
      K10405 KIFC1, ncd; kinesin family member C1 (minus-end-directed kinesin ATPase) [EC:5.6.1.4]
    5.6.1.5 proteasome ATPase
    5.6.1.6 channel-conductance-controlling ATPase
      K05031 CFTR, ABCC7; cystic fibrosis transmembrane conductance regulator [EC:5.6.1.6]
    5.6.1.7 chaperonin ATPase
      K04077 groEL, HSPD1, HSP60, CPN60, ths; chaperonin GroEL [EC:5.6.1.7]
    5.6.1.8 myosin ATPase
    5.6.1.9 (R)-2-hydroxyacyl-CoA dehydratase activating ATPase
      K23876 hgdC, fldI, hadI, lcdC; (R)-2-hydroxyacyl-CoA dehydratese activating ATPase [EC:5.6.1.9]
    5.6.1.10 non-chaperonin molecular chaperone ATPase
      K09490 HSPA5, BIP; endoplasmic reticulum chaperone BiP [EC:5.6.1.10]
      K26051 AFG2B, SPATA5L1; ATPase family gene 2 protein homolog B [EC:5.6.1.10]
  5.6.2 Enzymes altering nucleic acid conformation
    5.6.2.1 DNA topoisomerase
      K03163 TOP1; DNA topoisomerase I [EC:5.6.2.1]
      K03165 TOP3; DNA topoisomerase III [EC:5.6.2.1]
      K03168 topA; DNA topoisomerase I [EC:5.6.2.1]
      K03169 topB; DNA topoisomerase III [EC:5.6.2.1]
      K25988 TOP1, H6R; Poxviridae DNA topoisomerase 1B [EC:5.6.2.1]
    5.6.2.2 DNA topoisomerase (ATP-hydrolysing)
      K02469 gyrA; DNA gyrase subunit A [EC:5.6.2.2]
      K02470 gyrB; DNA gyrase subunit B [EC:5.6.2.2]
      K02621 parC; topoisomerase IV subunit A [EC:5.6.2.2]
      K02622 parE; topoisomerase IV subunit B [EC:5.6.2.2]
      K03164 TOP2; DNA topoisomerase II [EC:5.6.2.2]
      K03166 top6A; DNA topoisomerase VI subunit A [EC:5.6.2.2]
      K03167 top6B; DNA topoisomerase VI subunit B [EC:5.6.2.2]
      K03170 topG, rgy; reverse gyrase [EC:5.6.2.2 5.6.2.-]
      K26040 gp39; Straboviridae DNA topoisomerase large subunit [EC:5.6.2.2]
      K26042 gp60; Escherichia phage DNA topoisomerase small subunit [EC:5.6.2.2]
      K26045 gp52; Straboviridae DNA topoisomerase medium subunit [EC:5.6.2.2]
      K26426 P1192R; Asfivirus DNA topoisomerase II [EC:5.6.2.2]
    5.6.2.3 DNA 5'-3' helicase
      K02209 MCM5, CDC46; DNA replication licensing factor MCM5 [EC:5.6.2.3]
      K02210 MCM7, CDC47; DNA replication licensing factor MCM7 [EC:5.6.2.3]
      K02212 MCM4, CDC54; DNA replication licensing factor MCM4 [EC:5.6.2.3]
      K02314 dnaB; replicative DNA helicase [EC:5.6.2.3]
      K02540 MCM2; DNA replication licensing factor MCM2 [EC:5.6.2.3]
      K02541 MCM3; DNA replication licensing factor MCM3 [EC:5.6.2.3]
      K02542 MCM6; DNA replication licensing factor MCM6 [EC:5.6.2.3]
      K03722 dinG; ATP-dependent DNA helicase DinG [EC:5.6.2.3]
      K10706 SETX, ALS4, SEN1; ATP-dependent RNA/DNA helicase, senataxin [EC:5.6.2.5 5.6.2.3]
      K10726 mcm; replicative DNA helicase Mcm [EC:5.6.2.3]
      K10742 DNA2; DNA replication ATP-dependent helicase/nuclease Dna2 [EC:5.6.2.3 3.1.-.-]
      K10844 ERCC2, XPD; DNA excision repair protein ERCC-2 [EC:5.6.2.3]
      K11136 RTEL1; regulator of telomere elongation helicase 1 [EC:5.6.2.3]
      K11338 RUVBL2, RVB2, INO80J; RuvB-like protein 2 [EC:5.6.2.3]
      K14326 UPF1, RENT1; regulator of nonsense transcripts 1 [EC:5.6.2.5 5.6.2.3]
      K15254 HELB; DNA helicase B [EC:5.6.2.3]
      K15255 PIF1; ATP-dependent DNA helicase PIF1 [EC:5.6.2.3]
      K15362 BRIP1, BACH1, FANCJ; fanconi anemia group J protein [EC:5.6.2.3]
      K17265 G3BP1; Ras GTPase-activating protein-binding protein 1 [EC:5.6.2.5 5.6.2.3]
      K17680 TWNK, PEO1; twinkle mtDNA helicase [EC:5.6.2.3]
      K18947 gp41; Straboviridae DNA replication helicase [EC:5.6.2.3]
      K19036 IGHMBP2; ATP-dependent RNA/DNA helicase IGHMBP2 [EC:5.6.2.5 5.6.2.3]
      K19783 HCS1; DNA polymerase alpha-associated DNA helicase A [EC:5.6.2.3]
      K21499 dda; Straboviridae ATP-dependent DNA helicase [EC:5.6.2.3]
      K21502 gp4; Autographiviridae DNA primase/helicase [EC:2.7.7.- 5.6.2.3]
      K25237 UL5, HELI; Simplexvirus DNA replication helicase [EC:5.6.2.3]
    5.6.2.4 DNA 3'-5' helicase
      K03551 ruvB; holliday junction DNA helicase RuvB [EC:5.6.2.4]
      K03654 recQ; ATP-dependent DNA helicase RecQ [EC:5.6.2.4]
      K03655 recG; ATP-dependent DNA helicase RecG [EC:5.6.2.4]
      K03656 rep; ATP-dependent DNA helicase Rep [EC:5.6.2.4]
      K03657 uvrD, pcrA; ATP-dependent DNA helicase UvrD/PcrA [EC:5.6.2.4]
      K03658 helD; DNA helicase IV [EC:5.6.2.4]
      K03723 mfd; transcription-repair coupling factor (superfamily II helicase) [EC:5.6.2.4]
      K03724 lhr; ATP-dependent helicase Lhr and Lhr-like helicase [EC:5.6.2.6 5.6.2.4]
      K03726 helS; ATP-dependent DNA helicase [EC:5.6.2.4]
      K04066 priA; primosomal protein N' (replication factor Y) (superfamily II helicase) [EC:5.6.2.4]
      K04499 RUVBL1, RVB1, INO80H; RuvB-like protein 1 [EC:5.6.2.4]
      K07012 cas3; CRISPR-associated endonuclease/helicase Cas3 [EC:3.1.-.- 5.6.2.4]
      K10300 FBH1, FBXO18; F-box DNA helicase 1 [EC:5.6.2.4]
      K10730 RECQL4; ATP-dependent DNA helicase Q4 [EC:5.6.2.4]
      K10737 MCM8; DNA helicase MCM8 [EC:5.6.2.4]
      K10738 MCM9; DNA helicase MCM9 [EC:5.6.2.4]
      K10843 ERCC3, XPB; DNA excision repair protein ERCC-3 [EC:5.6.2.4]
      K10899 RECQL; ATP-dependent DNA helicase Q1 [EC:5.6.2.4]
      K10900 WRN, RECQL2; werner syndrome ATP-dependent helicase [EC:5.6.2.4]
      K10901 BLM, RECQL3, SGS1; bloom syndrome protein [EC:5.6.2.4]
      K10902 RECQL5; ATP-dependent DNA helicase Q5 [EC:5.6.2.4]
      K13184 DHX9; ATP-dependent RNA/DNA helicase DHX9 [EC:5.6.2.6 5.6.2.4]
      K14635 MPH1; ATP-dependent DNA helicase MPH1 [EC:5.6.2.4]
      K15271 HFM1, MER3; ATP-dependent DNA helicase HFM1/MER3 [EC:5.6.2.4]
      K16898 addA; ATP-dependent helicase/nuclease subunit A [EC:5.6.2.4 3.1.-.-]
      K16899 addB; ATP-dependent helicase/nuclease subunit B [EC:5.6.2.4 3.1.-.-]
      K18663 ASCC3; activating signal cointegrator complex subunit 3 [EC:5.6.2.4]
      K18959 uvsW; Straboviridae ATP-dependent DNA helicase UvsW [EC:5.6.2.4]
      K19178 HELQ; POLQ-like helicase [EC:5.6.2.4]
      K19483 NAV2; neuron navigator 2 [EC:5.6.2.4]
      K19781 HMI1; ATP-dependent DNA helicase HMI1, mitochondrial [EC:5.6.2.4]
      K21519 A18R; Poxviridae transcript termination protein [EC:5.6.2.4]
    5.6.2.5 RNA 5'-3' helicase
      K10706 SETX, ALS4, SEN1; ATP-dependent RNA/DNA helicase, senataxin [EC:5.6.2.5 5.6.2.3]
      K11701 HRR1; helicase required for RNAi-mediated heterochromatin assembly 1 [EC:5.6.2.5]
      K13983 MOV10L1; RNA helicase MOV10L1 [EC:5.6.2.5]
      K14326 UPF1, RENT1; regulator of nonsense transcripts 1 [EC:5.6.2.5 5.6.2.3]
      K17265 G3BP1; Ras GTPase-activating protein-binding protein 1 [EC:5.6.2.5 5.6.2.3]
      K18408 TDRD9; ATP-dependent RNA helicase TDRD9 [EC:5.6.2.5]
      K18409 TDRD12; ATP-dependent RNA helicase TDRD12 [EC:5.6.2.5]
      K18422 MOV10; helicase MOV-10 [EC:5.6.2.5]
      K19036 IGHMBP2; ATP-dependent RNA/DNA helicase IGHMBP2 [EC:5.6.2.5 5.6.2.3]
      K25022 nsp13; SARS coronavirus helicase [EC:5.6.2.5]
      K26394 RdRp; Alphatetraviridae methyltransferase/helicase/RNA-directed RNA polymerase [EC:2.1.1.- 2.7.7.48 5.6.2.5]
    5.6.2.6 RNA 3'-5' helicase
      K03578 hrpA; ATP-dependent RNA helicase HrpA [EC:5.6.2.6]
      K03579 hrpB; ATP-dependent RNA helicase HrpB [EC:5.6.2.6]
      K03724 lhr; ATP-dependent helicase Lhr and Lhr-like helicase [EC:5.6.2.6 5.6.2.4]
      K03727 helY; ATP-dependent RNA helicase HelY [EC:5.6.2.6]
      K05591 dbpA; ATP-dependent RNA helicase DbpA [EC:5.6.2.6]
      K12598 MTR4, SKIV2L2; ATP-dependent RNA helicase DOB1 [EC:5.6.2.6]
      K12599 SKI2, SKIV2L; antiviral helicase SKI2 [EC:5.6.2.6]
      K12646 RIGI, DDX58; ATP-dependent RNA helicase DDX58 [EC:5.6.2.6]
      K12647 IFIH1, MDA5; interferon-induced helicase C domain-containing protein 1 [EC:5.6.2.6]
      K12649 DHX58, LGP2; ATP-dependent RNA helicase DHX58 [EC:5.6.2.6]
      K12813 DHX16; pre-mRNA-splicing factor ATP-dependent RNA helicase DHX16 [EC:5.6.2.6]
      K12814 PRP2; pre-mRNA-splicing factor ATP-dependent RNA helicase-like protein PRP2 [EC:5.6.2.6]
      K12815 DHX38, PRP16; pre-mRNA-splicing factor ATP-dependent RNA helicase DHX38/PRP16 [EC:5.6.2.6]
      K12818 DHX8, PRP22; ATP-dependent RNA helicase DHX8/PRP22 [EC:5.6.2.6]
      K12820 DHX15, PRP43; pre-mRNA-splicing factor ATP-dependent RNA helicase DHX15/PRP43 [EC:5.6.2.6]
      K12854 SNRNP200, BRR2; pre-mRNA-splicing helicase BRR2 [EC:5.6.2.6]
      K13026 DHX57; ATP-dependent RNA helicase DHX57 [EC:5.6.2.6]
      K13117 DHX35; ATP-dependent RNA helicase DDX35 [EC:5.6.2.6]
      K13184 DHX9; ATP-dependent RNA/DNA helicase DHX9 [EC:5.6.2.6 5.6.2.4]
      K13185 DHX30; ATP-dependent RNA helicase DHX30 [EC:5.6.2.6]
      K14442 DHX36, RHAU; ATP-dependent RNA helicase DHX36 [EC:5.6.2.6]
      K14780 DHX37, DHR1; ATP-dependent RNA helicase DHX37/DHR1 [EC:5.6.2.6]
      K14781 DHR2; ATP-dependent RNA helicase DHR2 [EC:5.6.2.6]
      K17675 SUPV3L1, SUV3; ATP-dependent RNA helicase SUPV3L1/SUV3 [EC:5.6.2.6]
      K17820 DHX33; ATP-dependent RNA helicase DHX33 [EC:5.6.2.6]
      K18664 SLH1; antiviral helicase SLH1 [EC:5.6.2.6]
      K18711 DHX40; ATP-dependent RNA helicase DHX40 [EC:5.6.2.6]
      K18994 DHX32; pre-mRNA-splicing factor ATP-dependent RNA helicase DHX32 [EC:5.6.2.6]
      K18995 DHX29; ATP-dependent RNA helicase DHX29 [EC:5.6.2.6]
      K20099 YTHDC2; ATP-dependent RNA helicase YTHDC2 [EC:5.6.2.6]
      K20101 DHX34; ATP-dependent RNA helicase DHX34 [EC:5.6.2.6]
      K21505 NPH2; Poxviridae RNA helicase NPH-II [EC:5.6.2.6]
      K22273 NS3; Hepatitis C virus serine protease / helicase NS3 [EC:3.4.21.98 3.6.1.15 5.6.2.6]
      K25165 HELZ2; 3'-5' exoribonuclease HELZ2 [EC:3.1.13.1 5.6.2.6]
      K25328 NS3; Flavivirus serine protease NS3 catalytic subunit [EC:3.4.21.91 3.6.1.15 5.6.2.6]
      K26077 ISE2, EMB25; ATP-dependent RNA helicase ISE2 [EC:5.6.2.6]
      K26798 NS3; Bovine viral diarrhea virus 1 serine protease NS3 [EC:3.4.21.113 3.6.1.15 5.6.2.6]
    5.6.2.7 DEAD-box RNA helicase
      K03732 rhlB; ATP-dependent RNA helicase RhlB [EC:5.6.2.7]
      K05590 srmB; ATP-dependent RNA helicase SrmB [EC:5.6.2.7]
      K05592 deaD, cshA; ATP-dependent RNA helicase DeaD [EC:5.6.2.7]
      K11273 DDX11, CHL1, CTF1; chromosome transmission fidelity protein 1 [EC:5.6.2.7]
      K11594 DDX3X, bel; ATP-dependent RNA helicase DDX3X [EC:5.6.2.7]
      K11927 rhlE; ATP-dependent RNA helicase RhlE [EC:5.6.2.7]
      K12614 DDX6, RCK, DHH1; ATP-dependent RNA helicase DDX6/DHH1 [EC:5.6.2.7]
      K12811 DDX46, PRP5; ATP-dependent RNA helicase DDX46/PRP5 [EC:5.6.2.7]
      K12812 DDX39B, UAP56, SUB2; ATP-dependent RNA helicase UAP56/SUB2 [EC:5.6.2.7]
      K12823 DDX5, DBP2; ATP-dependent RNA helicase DDX5/DBP2 [EC:5.6.2.7]
      K12835 DDX42, SF3B125; ATP-dependent RNA helicase DDX42 [EC:5.6.2.7]
      K12858 DDX23, PRP28; ATP-dependent RNA helicase DDX23/PRP28 [EC:5.6.2.7]
      K13025 EIF4A3, FAL1; ATP-dependent RNA helicase [EC:5.6.2.7]
      K13116 DDX41, ABS; ATP-dependent RNA helicase DDX41 [EC:5.6.2.7]
      K13131 DDX20, GEMIN3; ATP-dependent RNA helicase DDX20 [EC:5.6.2.7]
      K13177 DDX1; ATP-dependent RNA helicase DDX1 [EC:5.6.2.7]
      K13178 DDX17; ATP-dependent RNA helicase DDX17 [EC:5.6.2.7]
      K13179 DDX18, HAS1; ATP-dependent RNA helicase DDX18/HAS1 [EC:5.6.2.7]
      K13181 DDX27, DRS1; ATP-dependent RNA helicase DDX27 [EC:5.6.2.7]
      K13182 DDX39; ATP-dependent RNA helicase DDX39 [EC:5.6.2.7]
      K13183 DDX50; ATP-dependent RNA helicase DDX50 [EC:5.6.2.7]
      K13982 DDX4, VASA; probable ATP-dependent RNA helicase DDX4 [EC:5.6.2.7]
      K14776 DDX10, DBP4; ATP-dependent RNA helicase DDX10/DBP4 [EC:5.6.2.7]
      K14777 DDX47, RRP3; ATP-dependent RNA helicase DDX47/RRP3 [EC:5.6.2.7]
      K14778 DDX49, DBP8; ATP-dependent RNA helicase DDX49/DBP8 [EC:5.6.2.7]
      K14779 DDX52, ROK1; ATP-dependent RNA helicase DDX52/ROK1 [EC:5.6.2.7]
      K14805 DDX24, MAK5; ATP-dependent RNA helicase DDX24/MAK5 [EC:5.6.2.7]
      K14806 DDX31, DBP7; ATP-dependent RNA helicase DDX31/DBP7 [EC:5.6.2.7]
      K14807 DDX51, DBP6; ATP-dependent RNA helicase DDX51/DBP6 [EC:5.6.2.7]
      K14808 DDX54, DBP10; ATP-dependent RNA helicase DDX54/DBP10 [EC:5.6.2.7]
      K14809 DDX55, SPB4; ATP-dependent RNA helicase DDX55/SPB4 [EC:5.6.2.7]
      K14810 DDX56, DBP9; ATP-dependent RNA helicase DDX56/DBP9 [EC:5.6.2.7]
      K14811 DBP3; ATP-dependent RNA helicase DBP3 [EC:5.6.2.7]
      K16911 DDX21; ATP-dependent RNA helicase DDX21 [EC:5.6.2.7]
      K17043 DDX43; ATP-dependent RNA helicase DDX43 [EC:5.6.2.7]
      K17642 DDX3Y; ATP-dependent RNA helicase DDX3Y [EC:5.6.2.7]
      K17678 MRH4; ATP-dependent RNA helicase MRH4, mitochondrial [EC:5.6.2.7]
      K17679 MSS116; ATP-dependent RNA helicase MSS116, mitochondrial [EC:5.6.2.7]
      K18655 DDX19, DBP5; ATP-dependent RNA helicase DDX19/DBP5 [EC:5.6.2.7]
      K18656 DDX25, GRTH; ATP-dependent RNA helicase DDX25 [EC:5.6.2.7]
      K18692 cshB; ATP-dependent RNA helicase CshB [EC:5.6.2.7]
      K19466 DDX59; ATP-dependent RNA helicase DDX59 [EC:5.6.2.7]
      K20096 DDX28; ATP-dependent RNA helicase DDX28 [EC:5.6.2.7]
      K20103 DDX60; ATP-dependent RNA helicase DDX60 [EC:5.6.2.7]
      K21869 DDX53, CAGE; ATP-dependent RNA helicase DDX53 [EC:5.6.2.7]
      K29206 RH3; DEAD-box ATP-dependent RNA helicase 3, chloroplastic [EC:5.6.2.7]
      K29239 RH9_53; DEAD-box ATP-dependent RNA helicase 9/53, mitochondrial [EC:5.6.2.7]
      K29240 RH22; DEAD-box ATP-dependent RNA helicase 22 [EC:5.6.2.7]
      K29242 RH47; DEAD-box ATP-dependent RNA helicase 47, mitochondrial [EC:5.6.2.7]
      K29243 RH33_48; DEAD-box ATP-dependent RNA helicase 33/48 [EC:5.6.2.7]
      K29244 RH39; DEAD-box ATP-dependent RNA helicase 39 [EC:5.6.2.7]
      K29245 RH50; DEAD-box ATP-dependent RNA helicase 50 [EC:5.6.2.7]
      K29246 RH25_26_31; DEAD-box ATP-dependent RNA helicase 25/26/31 [EC:5.6.2.7]
      K29247 RH58; DEAD-box ATP-dependent RNA helicase 58 [EC:5.6.2.7]
5.99 Other isomerases
  5.99.1 Sole sub-subclass for isomerases that do not belong in the other subclasses
    5.99.1.1 thiocyanate isomerase
    5.99.1.4 2-hydroxychromene-2-carboxylate isomerase
      K14584 nahD; 2-hydroxychromene-2-carboxylate isomerase [EC:5.99.1.4]

[6. Ligases]
6.1 Forming carbon-oxygen bonds
  6.1.1 Ligases forming aminoacyl-tRNA and related compounds
